One subsystem of iAF1260, a genome-scale metabolic model of Escherichia coli str. K-12 substr. MG1655: 247 reactions and 4 genes (part 2 of 2).

- Glycine betaine [extracellular space] <=> Glycine betaine [periplasm]. Glycine betaine transport via diffusion (extracellular to periplasm), encoded by phoE [b0241] or ompC [b2215] or ompN [b1377] or ompF [b0929]. Rhea 28945, 28944; MetaNetX MNXR100317.
- Glycerol 2-phosphate [extracellular space] <=> Glycerol 2-phosphate [periplasm]. Glycerol-2-phosphate transport via diffusion (extracellular to periplasm), encoded by ompC [b2215] or ompN [b1377] or phoE [b0241] or ompF [b0929]. MetaNetX MNXR100319.
- GMP [extracellular space] <=> GMP [periplasm]. GMP transport via diffusion (extracellular to periplasm), encoded by ompF [b0929] or ompC [b2215] or ompN [b1377] or phoE [b0241]. MetaNetX MNXR100386.
- Glycerol 3-phosphate [extracellular space] <=> Glycerol 3-phosphate [periplasm]. Glycerol-3-phosphate transport via diffusion (extracellular to periplasm), encoded by phoE [b0241] or ompC [b2215] or ompN [b1377] or ompF [b0929]. Rhea 34969, 34967; MetaNetX MNXR100308.
- (R)-Glycerate [extracellular space] <=> (R)-Glycerate [periplasm]. D-glycerate transport via diffusion (extracellular to periplasm), encoded by ompF [b0929] or ompN [b1377] or ompC [b2215] or phoE [b0241]. MetaNetX MNXR100323.
- Glycolate [extracellular space] <=> Glycolate [periplasm]. Glycolate transport via diffusion (extracellular to periplasm), encoded by ompF [b0929] or ompN [b1377] or ompC [b2215] or phoE [b0241]. Rhea 29448, 29450; MetaNetX MNXR100333.
- Glycerol [extracellular space] <=> Glycerol [periplasm]. Glycerol transport via diffusion (extracellular to periplasm), encoded by ompF [b0929] or ompN [b1377] or ompC [b2215] or phoE [b0241]. Rhea 29676, 29678; MetaNetX MNXR100343.
- Guanosine [extracellular space] <=> Guanosine [periplasm]. Guanosine transport via diffusion (extracellular to periplasm), encoded by ompF [b0929] or ompC [b2215] or ompN [b1377] or phoE [b0241]. MetaNetX MNXR100433.
- Oxidized glutathione [extracellular space] <=> Oxidized glutathione [periplasm]. Glutathione (ox) transport via diffusion (extracellular to periplasm), encoded by ompF [b0929] or phoE [b0241] or ompC [b2215] or ompN [b1377]. MetaNetX MNXR100443.
- Reduced glutathione [extracellular space] <=> Reduced glutathione [periplasm]. Glutathione transport via diffusion (extracellular to periplasm), encoded by ompN [b1377] or ompC [b2215] or phoE [b0241] or ompF [b0929]. MetaNetX MNXR100449.
- GTP [extracellular space] <=> GTP [periplasm]. GTP transport via diffusion (extracellular to periplasm), encoded by ompF [b0929] or phoE [b0241] or ompN [b1377] or ompC [b2215]. MetaNetX MNXR100462.
- 3-hydroxycinnamic acid [extracellular space] <=> 3-hydroxycinnamic acid [periplasm]. 3-hydroxycinnamic acid transport via diffusion (extracellular to periplasm), encoded by ompC [b2215] or ompN [b1377] or phoE [b0241] or ompF [b0929]. MetaNetX MNXR100571.
- Hydrogen peroxide [extracellular space] <=> Hydrogen peroxide [periplasm]. Hydrogen peroxide transport via diffusion (external), encoded by phoE [b0241] or ompN [b1377] or ompF [b0929] or ompC [b2215]. MetaNetX MNXR98640.
- Hydrogen sulfide [extracellular space] <=> Hydrogen sulfide [periplasm]. H2s transport via diffusion (extracellular to periplasm), encoded by ompF [b0929] or ompC [b2215] or ompN [b1377] or phoE [b0241]. MetaNetX MNXR100494.
- Hydrogen [extracellular space] <=> Hydrogen [periplasm]. Hydrogen transport via diffusion (extracellular to periplasm), encoded by ompC [b2215] or ompN [b1377] or phoE [b0241] or ompF [b0929]. MetaNetX MNXR100495.
- Mercury charged 2 [extracellular space] <=> Mercury charged 2 [periplasm]. Mercury (Hg+2) transport via diffusion (extracellular to periplasm), encoded by phoE [b0241] or ompN [b1377] or ompC [b2215] or ompF [b0929]. Rhea 32815, 32817; MetaNetX MNXR100625.
- H+ [extracellular space] <=> H+ [periplasm]. Proton transport via diffusion (extracellular to periplasm), encoded by ompF [b0929] or phoE [b0241] or ompC [b2215] or ompN [b1377]. Rhea 34980, 34981; MetaNetX MNXR100765.
- L-Histidine [extracellular space] <=> L-Histidine [periplasm]. L-histidine transport via diffusion (extracellular to periplasm), encoded by ompN [b1377] or ompC [b2215] or phoE [b0241] or ompF [b0929]. MetaNetX MNXR100649.
- L-Idonate [extracellular space] <=> L-Idonate [periplasm]. L-idonate transport via diffusion (extracellular to periplasm), encoded by ompF [b0929] or phoE [b0241] or ompN [b1377] or ompC [b2215]. MetaNetX MNXR100804.
- L-Homoserine [extracellular space] <=> L-Homoserine [periplasm]. L-homoserine transport via diffusion (extracellular to periplasm), encoded by ompF [b0929] or ompN [b1377] or ompC [b2215] or phoE [b0241]. MetaNetX MNXR100678.
- 3-(3-hydroxy-phenyl)propionate [extracellular space] <=> 3-(3-hydroxy-phenyl)propionate [periplasm]. 3-(3-hydroxyphenyl)propionate transport via diffusion (extracellular to periplasm), encoded by ompF [b0929] or phoE [b0241] or ompC [b2215] or ompN [b1377]. MetaNetX MNXR100697.
- L-Isoleucine [extracellular space] <=> L-Isoleucine [periplasm]. L-isoleucine transport via diffusion (extracellular to periplasm), encoded by phoE [b0241] or ompC [b2215] or ompN [b1377] or ompF [b0929]. MetaNetX MNXR100824.
- IMP [extracellular space] <=> IMP [periplasm]. IMP transport via diffusion (extracellular to periplasm), encoded by ompF [b0929] or ompN [b1377] or ompC [b2215] or phoE [b0241]. MetaNetX MNXR100831.
- Indole [extracellular space] <=> Indole [periplasm]. Indole transport via diffusion (extracellular to periplasm), encoded by phoE [b0241] or ompC [b2215] or ompN [b1377] or ompF [b0929]. MetaNetX MNXR100836.
- Hexanoate (n-C6:0) [extracellular space] <=> Hexanoate (n-C6:0) [periplasm]. Hexanoate transport via diffusion (extracellular to periplasm), encoded by ompF [b0929] or ompC [b2215] or ompN [b1377] or phoE [b0241]. MetaNetX MNXR100750.
- Myo-Inositol [extracellular space] <=> Myo-Inositol [periplasm]. Inositol transport via diffusion (extracellular to periplasm), encoded by ompF [b0929] or phoE [b0241] or ompC [b2215] or ompN [b1377]. Rhea 32867, 32869; MetaNetX MNXR100848.
- Hypoxanthine [extracellular space] <=> Hypoxanthine [periplasm]. Hypoxanthine transport via diffusion (extracellular to periplasm), encoded by phoE [b0241] or ompC [b2215] or ompN [b1377] or ompF [b0929]. MetaNetX MNXR100749.
- Isethionic acid [extracellular space] <=> Isethionic acid [periplasm]. Isethionate transport via diffusion (extracellular to periplasm), encoded by ompF [b0929] or phoE [b0241] or ompC [b2215] or ompN [b1377]. MetaNetX MNXR100881.
- Lactose [extracellular space] <=> Lactose [periplasm]. Lactose transport via diffusion (extracellular to periplasm), encoded by ompN [b1377] or ompC [b2215] or phoE [b0241] or ompF [b0929]. MetaNetX MNXR101027.
- L-Leucine [extracellular space] <=> L-Leucine [periplasm]. L-leucine transport via diffusion (extracellular to periplasm), encoded by ompF [b0929] or ompC [b2215] or ompN [b1377] or phoE [b0241]. MetaNetX MNXR101057.
- Potassium [extracellular space] <=> Potassium [periplasm]. Potassium transport via diffusion (extracellular to periplasm), encoded by ompF [b0929] or phoE [b0241] or ompN [b1377] or ompC [b2215]. Rhea 29463, 29464; MetaNetX MNXR100950.
- L-Lysine [extracellular space] <=> L-Lysine [periplasm]. L-lysine transport via diffusion (extracellular to periplasm), encoded by ompF [b0929] or ompN [b1377] or ompC [b2215] or phoE [b0241]. MetaNetX MNXR101269.
- L-Lyxose [extracellular space] <=> L-Lyxose [periplasm]. L-Lyxose transport via diffusion (extracellular to periplasm), encoded by phoE [b0241] or ompC [b2215] or ompN [b1377] or ompF [b0929]. MetaNetX MNXR101272.
- L-Lactate [extracellular space] <=> L-Lactate [periplasm]. L-lactate transport via diffusion (extracellular to periplasm), encoded by ompF [b0929] or phoE [b0241] or ompN [b1377] or ompC [b2215]. Rhea 34989, 34988; MetaNetX MNXR100999.
- D-Malate [extracellular space] <=> D-Malate [periplasm]. D-Malate transport via diffusion (extracellular to periplasm), encoded by ompC [b2215] or ompF [b0929] or ompN [b1377] or phoE [b0241]. MetaNetX MNXR101341.
- L-Malate [extracellular space] <=> L-Malate [periplasm]. Malate transport via diffusion (extracellular to periplasm), encoded by ompF [b0929] or phoE [b0241] or ompC [b2215] or ompN [b1377]. MetaNetX MNXR101367.
- D-Mannose 6-phosphate [extracellular space] <=> D-Mannose 6-phosphate [periplasm]. Mannose 6-phosphate transport via diffusion (extracellular to periplasm), encoded by ompF [b0929] or phoE [b0241] or ompN [b1377] or ompC [b2215]. MetaNetX MNXR101385.
- 2(alpha-D-Mannosyl)-D-glycerate [extracellular space] <=> 2(alpha-D-Mannosyl)-D-glycerate [periplasm]. 2-O-alpha-mannosyl-D-glycerate transport via diffusion (extracellular to periplasm), encoded by phoE [b0241] or ompN [b1377] or ompC [b2215] or ompF [b0929]. MetaNetX MNXR101395.
- D-Mannose [extracellular space] <=> D-Mannose [periplasm]. D-mannose transport via diffusion (extracellular to periplasm), encoded by ompF [b0929] or phoE [b0241] or ompC [b2215] or ompN [b1377]. MetaNetX MNXR101402.
- Melibiose [extracellular space] <=> Melibiose [periplasm]. Melibiose transport via diffusion (extracellular to periplasm), encoded by ompF [b0929] or ompN [b1377] or ompC [b2215] or phoE [b0241]. MetaNetX MNXR138589.
- D-Methionine [extracellular space] <=> D-Methionine [periplasm]. D-methionine transport via diffusion (extracellular to periplasm), encoded by ompF [b0929] or phoE [b0241] or ompN [b1377] or ompC [b2215]. Rhea 34913, 34912; MetaNetX MNXR101473.
- Sodium [extracellular space] <=> Sodium [periplasm]. Sodium transport via diffusion (extracellular to periplasm), encoded by ompN [b1377] or ompC [b2215] or phoE [b0241] or ompF [b0929]. Rhea 34963, 34966; MetaNetX MNXR101804.
- L-Methionine Sulfoxide [extracellular space] <=> L-Methionine Sulfoxide [periplasm]. L-methionine S-oxide diffusion (extracellular), encoded by ompF [b0929] or ompN [b1377] or ompC [b2215] or phoE [b0241]. MetaNetX MNXR101483.
- Ammonium [extracellular space] <=> Ammonium [periplasm]. Ammonia transport via diffusion (extracellular to periplasm), encoded by phoE [b0241] or ompC [b2215] or ompN [b1377] or ompF [b0929]. Rhea 28749, 28748; MetaNetX MNXR101950.
- L-methionine-R-sulfoxide [extracellular space] <=> L-methionine-R-sulfoxide [periplasm]. L-methionine R-oxide diffusion (extracellular), encoded by ompF [b0929] or phoE [b0241] or ompC [b2215] or ompN [b1377]. MetaNetX MNXR138593.
- L-Methionine [extracellular space] <=> L-Methionine [periplasm]. L-methionine transport via diffusion (extracellular to periplasm), encoded by ompF [b0929] or phoE [b0241] or ompC [b2215] or ompN [b1377]. MetaNetX MNXR101493.
- Nickel [extracellular space] <=> Nickel [periplasm]. Nickel transport via diffusion (extracellular to periplasm), encoded by phoE [b0241] or ompC [b2215] or ompN [b1377] or ompF [b0929]. Rhea 29833, 29831; MetaNetX MNXR101958.
- Magnesium [extracellular space] <=> Magnesium [periplasm]. Magnesium (Mg+2) transport via diffusion (extracellular to periplasm), encoded by ompF [b0929] or phoE [b0241] or ompN [b1377] or ompC [b2215]. Rhea 29827, 29828; MetaNetX MNXR101507.
- S-Methyl-L-methionine [extracellular space] <=> S-Methyl-L-methionine [periplasm]. S-methyl-L-methionine transport via diffusion (extracellular to periplasm), encoded by ompF [b0929] or ompC [b2215] or ompN [b1377] or phoE [b0241]. MetaNetX MNXR101659.
- NMN [extracellular space] <=> NMN [periplasm]. NMN transport via diffusion (extracellular to periplasm), encoded by ompN [b1377] or ompC [b2215] or phoE [b0241] or ompF [b0929]. Rhea 28485, 28483; MetaNetX MNXR101972.
- Nitrite [extracellular space] <=> Nitrite [periplasm]. Nitrite transport via diffusion (extracellular to periplasm), encoded by ompF [b0929] or ompN [b1377] or ompC [b2215] or phoE [b0241]. Rhea 28983, 28986; MetaNetX MNXR101912.
- Nitrate [extracellular space] <=> Nitrate [periplasm]. Nitrate transport via diffusion (extracellular to periplasm), encoded by phoE [b0241] or ompN [b1377] or ompC [b2215] or ompF [b0929]. Rhea 34924, 34926; MetaNetX MNXR101992.
- Nitric oxide [extracellular space] <=> Nitric oxide [periplasm]. Nitric oxide transport via diffusion (extracellular to periplasm), encoded by ompF [b0929] or phoE [b0241] or ompN [b1377] or ompC [b2215]. MetaNetX MNXR101998.
- D-Mannitol [extracellular space] <=> D-Mannitol [periplasm]. Mannitol transport via diffusion (extracellular to periplasm), encoded by ompC [b2215] or ompN [b1377] or phoE [b0241] or ompF [b0929]. MetaNetX MNXR101678.
- Ornithine [extracellular space] <=> Ornithine [periplasm]. Ornithine transport via diffusion (extracellular to periplasm), encoded by ompF [b0929] or phoE [b0241] or ompN [b1377] or ompC [b2215]. MetaNetX MNXR102223.
- Orotate [extracellular space] <=> Orotate [periplasm]. Orotate transport via diffusion (extracellular to periplasm), encoded by phoE [b0241] or ompC [b2215] or ompN [b1377] or ompF [b0929]. MetaNetX MNXR102230.
- Manganese [extracellular space] <=> Manganese [periplasm]. Manganese (Mn+2) transport via diffusion (extracellular to periplasm), encoded by ompF [b0929] or ompN [b1377] or ompC [b2215] or phoE [b0241]. Rhea 28702, 28699; MetaNetX MNXR101670.
- Phenylacetaldehyde [extracellular space] <=> Phenylacetaldehyde [periplasm]. Phenethylacetaldehyde transport via diffusion (extracellular to periplasm), encoded by phoE [b0241] or ompN [b1377] or ompF [b0929] or ompC [b2215]. MetaNetX MNXR102312.
- Superoxide anion [extracellular space] <=> Superoxide anion [periplasm]. Superoxide anion transport via diffusion (extracellular to periplasm), encoded by ompN [b1377] or ompC [b2215] or phoE [b0241] or ompF [b0929]. MetaNetX MNXR102089.
- O2 [extracellular space] <=> O2 [periplasm]. Oxygen transport via diffusion (extracellular to periplasm), encoded by ompF [b0929] or ompC [b2215] or ompN [b1377] or phoE [b0241]. MetaNetX MNXR102090.
- Octanoate (n-C8:0) [extracellular space] <=> Octanoate (n-C8:0) [periplasm]. Octanoate transport via diffusion (extracellular to periplasm), encoded by ompC [b2215] or ompN [b1377] or phoE [b0241] or ompF [b0929]. Rhea 29761, 29762; MetaNetX MNXR99126.
- Molybdate [extracellular space] <=> Molybdate [periplasm]. Molybdate transport via diffusion (extracellular to periplasm), encoded by phoE [b0241] or ompN [b1377] or ompC [b2215] or ompF [b0929]. Rhea 34909, 34907; MetaNetX MNXR101690.
- Phenethylamine [extracellular space] <=> Phenethylamine [periplasm]. Phenethylamine transport via diffusion (extracellular to periplasm), encoded by ompF [b0929] or ompN [b1377] or ompC [b2215] or phoE [b0241]. Rhea 29745, 29744; MetaNetX MNXR102462.
- Methanesulfonate [extracellular space] <=> Methanesulfonate [periplasm]. Methanesulfonate transport via diffusion (extracellular to periplasm), encoded by ompF [b0929] or ompN [b1377] or ompC [b2215] or phoE [b0241]. MetaNetX MNXR101742.
- L-Phenylalanine [extracellular space] <=> L-Phenylalanine [periplasm]. L-phenylalanine transport via diffusion (extracellular to periplasm), encoded by ompF [b0929] or phoE [b0241] or ompC [b2215] or ompN [b1377]. Rhea 27952, 27951; MetaNetX MNXR102637.
- Phosphate [extracellular space] <=> Phosphate [periplasm]. Phosphate transport via diffusion (extracellular to periplasm), encoded by ompF [b0929] or ompC [b2215] or ompN [b1377] or phoE [b0241]. Rhea 32824, 32826; MetaNetX MNXR102871.
- (R)-Pantothenate [extracellular space] <=> (R)-Pantothenate [periplasm]. Pantothenate transport via diffusion (extracellular to periplasm), encoded by ompF [b0929] or phoE [b0241] or ompC [b2215] or ompN [b1377]. Rhea 34978, 34975; MetaNetX MNXR103051.
- Propanal [extracellular space] <=> Propanal [periplasm]. Propanal transport via diffusion (extracellular to periplasm), encoded by ompF [b0929] or phoE [b0241] or ompC [b2215] or ompN [b1377]. MetaNetX MNXR103071.
- Propionate (n-C3:0) [extracellular space] <=> Propionate (n-C3:0) [periplasm]. Propionate transport via diffusion, encoded by ompF [b0929] or ompN [b1377] or phoE [b0241] or ompC [b2215]. MetaNetX MNXR103094.
- Nitrous oxide [extracellular space] <=> Nitrous oxide [periplasm]. Nitrious oxide transport via diffusion (extracellular to periplasm), encoded by ompF [b0929] or phoE [b0241] or ompC [b2215] or ompN [b1377]. MetaNetX MNXR101797.
- L-Prolinylglycine [extracellular space] <=> L-Prolinylglycine [periplasm]. L-Prolinylglycine transport via diffusion (extracellular to periplasm), encoded by ompF [b0929] or ompC [b2215] or ompN [b1377] or phoE [b0241]. MetaNetX MNXR103191.
- L-Proline [extracellular space] <=> L-Proline [periplasm]. L-proline transport via diffusion (extracellular to periplasm), encoded by ompN [b1377] or ompC [b2215] or phoE [b0241] or ompF [b0929]. MetaNetX MNXR103213.
- Phenylpropanoate [extracellular space] <=> Phenylpropanoate [periplasm]. 3-phenylpropionate transport via diffusion (extracellular to periplasm), encoded by ompN [b1377] or ompC [b2215] or phoE [b0241] or ompF [b0929]. Rhea 29748, 29750; MetaNetX MNXR103136.
- Psicoselysine [extracellular space] <=> Psicoselysine [periplasm]. Psicoselysine transporter via diffusion (extracellular), encoded by ompC [b2215] or phoE [b0241] or ompN [b1377] or ompF [b0929]. Rhea 28450, 28453; MetaNetX MNXR103228.
- Phosphonate [extracellular space] <=> Phosphonate [periplasm]. Phosphonate transport via diffusion (extracellular to periplasm), encoded by ompF [b0929] or ompN [b1377] or ompC [b2215] or phoE [b0241]. MetaNetX MNXR103151.
- Nicotinate [extracellular space] <=> Nicotinate [periplasm]. Nicotinic acid transport via diffusion (extracellular to periplasm), encoded by ompF [b0929] or ompN [b1377] or ompC [b2215] or phoE [b0241]. MetaNetX MNXR101808.
- O-Phospho-L-serine [extracellular space] <=> O-Phospho-L-serine [periplasm]. Phospho-L-serine transport via diffusion (extracellular to periplasm), encoded by ompF [b0929] or phoE [b0241] or ompN [b1377] or ompC [b2215]. MetaNetX MNXR103246.
- D-Ribose [extracellular space] <=> D-Ribose [periplasm]. Ribose transport via diffusion (extracellular to periplasm), encoded by ompF [b0929] or phoE [b0241] or ompC [b2215] or ompN [b1377]. MetaNetX MNXR104036.
- L-Rhamnose [extracellular space] <=> L-Rhamnose [periplasm]. L-rhamnose transport via diffusion (extracellular to periplasm), encoded by ompF [b0929] or ompN [b1377] or ompC [b2215] or phoE [b0241]. Rhea 34995, 34998; MetaNetX MNXR104042.
- Putrescine [extracellular space] <=> Putrescine [periplasm]. Putrescine transport via diffusion (extracellular to periplasm), encoded by ompF [b0929] or ompN [b1377] or ompC [b2215] or phoE [b0241]. MetaNetX MNXR103339.
- Pyruvate [extracellular space] <=> Pyruvate [periplasm]. Pyruvate transport via diffusion (extracellular to periplasm), encoded by ompN [b1377] or ompC [b2215] or phoE [b0241] or ompF [b0929]. MetaNetX MNXR103384.
- D-Sorbitol [extracellular space] <=> D-Sorbitol [periplasm]. D-sorbitol transport via diffusion (extracellular to periplasm), encoded by ompF [b0929] or phoE [b0241] or ompC [b2215] or ompN [b1377]. MetaNetX MNXR104288.
- Alpha-D-Ribose 5-phosphate [extracellular space] <=> Alpha-D-Ribose 5-phosphate [periplasm]. Ribose 5-phosphate transport via diffusion (extracellular to periplasm), encoded by ompF [b0929] or phoE [b0241] or ompC [b2215] or ompN [b1377]. MetaNetX MNXR103411.
- L-Serine [extracellular space] <=> L-Serine [periplasm]. L-serine transport via diffusion (extracellular to periplasm), encoded by ompF [b0929] or ompC [b2215] or ompN [b1377] or phoE [b0241]. Rhea 35033, 35034; MetaNetX MNXR104354.
- Shikimate [extracellular space] <=> Shikimate [periplasm]. Shikimate transport via diffusion (extracellular to periplasm), encoded by phoE [b0241] or ompC [b2215] or ompN [b1377] or ompF [b0929]. MetaNetX MNXR104394.
- Sulfur dioxide [extracellular space] <=> Sulfur dioxide [periplasm]. SO2 transport via diffusion (extracellular to periplasm), encoded by ompC [b2215] or ompN [b1377] or phoE [b0241] or ompF [b0929]. MetaNetX MNXR104456.
- Thymidine [extracellular space] <=> Thymidine [periplasm]. Thymidine transport via diffusion (extracellular to periplasm), encoded by ompN [b1377] or ompC [b2215] or phoE [b0241] or ompF [b0929]. MetaNetX MNXR104821.
- Thiamin [extracellular space] <=> Thiamin [periplasm]. Thiamine transport via diffusion (extracellular to periplasm), encoded by ompF [b0929] or phoE [b0241] or ompC [b2215] or ompN [b1377]. MetaNetX MNXR131128.
- Sulfite [extracellular space] <=> Sulfite [periplasm]. Sulfite transport via diffusion (extracellular to periplasm), encoded by ompN [b1377] or phoE [b0241] or ompF [b0929] or ompC [b2215]. MetaNetX MNXR104460.
- Sulfate [extracellular space] <=> Sulfate [periplasm]. Sulfate transport via diffusion (extracellular to periplasm), encoded by ompF [b0929] or ompN [b1377] or ompC [b2215] or phoE [b0241]. Rhea 34983, 34984; MetaNetX MNXR104469.
- L-Threonine O-3-phosphate [extracellular space] <=> L-Threonine O-3-phosphate [periplasm]. Phospho-L-threonine transport via diffusion (extracellular to periplasm), encoded by ompF [b0929] or phoE [b0241] or ompN [b1377] or ompC [b2215]. MetaNetX MNXR104845.
- Spermidine [extracellular space] <=> Spermidine [periplasm]. Spermidine transport via diffusion (extracellular to periplasm), encoded by ompC [b2215] or ompN [b1377] or phoE [b0241] or ompF [b0929]. Rhea 35040, 35039; MetaNetX MNXR104495.
- L-Threonine [extracellular space] <=> L-Threonine [periplasm]. L-threonine transport via diffusion (extracellular to periplasm), encoded by ompF [b0929] or phoE [b0241] or ompC [b2215] or ompN [b1377]. Rhea 35022, 35020; MetaNetX MNXR104852.
- Thymine [extracellular space] <=> Thymine [periplasm]. Thymine transport via diffusion (extracellular to periplasm), encoded by ompN [b1377] or ompC [b2215] or ompF [b0929] or phoE [b0241]. MetaNetX MNXR104853.
- Succinate [extracellular space] <=> Succinate [periplasm]. Succinate transport via diffusion (extracellular to periplasm), encoded by ompF [b0929] or ompN [b1377] or ompC [b2215] or phoE [b0241]. MetaNetX MNXR104619.
- Sucrose [extracellular space] <=> Sucrose [periplasm]. Sucrose transport transport via diffusion (extracellular to periplasm), encoded by phoE [b0241] or ompN [b1377] or ompC [b2215] or ompF [b0929]. MetaNetX MNXR104641.
- Trimethylamine N-oxide [extracellular space] <=> Trimethylamine N-oxide [periplasm]. Trimethylamine N-oxide transport via diffusion (extracellular to periplasm), encoded by phoE [b0241] or ompC [b2215] or ompN [b1377] or ompF [b0929]. MetaNetX MNXR104882.
- Trimethylamine [extracellular space] <=> Trimethylamine [periplasm]. Trimethylamine transport via diffusion (extracellular to periplasm), encoded by phoE [b0241] or ompC [b2215] or ompN [b1377] or ompF [b0929]. MetaNetX MNXR104884.
- Sulfoacetate [extracellular space] <=> Sulfoacetate [periplasm]. Sulfoaceate transport via diffusion (extracellular to periplasm), encoded by ompF [b0929] or phoE [b0241] or ompC [b2215] or ompN [b1377]. MetaNetX MNXR104646.
- L-tartrate [extracellular space] <=> L-tartrate [periplasm]. Tartrate transport via diffusion (extracellular to periplasm), encoded by ompC [b2215] or ompN [b1377] or phoE [b0241] or ompF [b0929]. MetaNetX MNXR104724.
- Trehalose [extracellular space] <=> Trehalose [periplasm]. Trehalose transport via diffusion (extracellular to periplasm), encoded by ompF [b0929] or phoE [b0241] or ompN [b1377] or ompC [b2215]. Rhea 17631, 17632; MetaNetX MNXR104933.
- Taurine [extracellular space] <=> Taurine [periplasm]. Taurine transport via diffusion (extracellular to periplasm), encoded by ompC [b2215] or ompN [b1377] or phoE [b0241] or ompF [b0929]. MetaNetX MNXR104733.
- Thiocyanate [extracellular space] <=> Thiocyanate [periplasm]. Thiocyanate transport via diffusion (extracellular to periplasm), encoded by ompN [b1377] or ompF [b0929] or ompC [b2215] or phoE [b0241]. MetaNetX MNXR104749.
- L-Tryptophan [extracellular space] <=> L-Tryptophan [periplasm]. L-tryptophan transport via diffusion (extracellular to periplasm), encoded by ompF [b0929] or phoE [b0241] or ompN [b1377] or ompC [b2215]. MetaNetX MNXR104949.
- Thiosulfate [extracellular space] <=> Thiosulfate [periplasm]. Thiosulfate transport via diffusion (extracellular to periplasm), encoded by ompF [b0929] or phoE [b0241] or ompN [b1377] or ompC [b2215]. Rhea 32808, 32810; MetaNetX MNXR104966.
- Uracil [extracellular space] <=> Uracil [periplasm]. Uracil transport via diffusion (extracellular to periplasm), encoded by ompF [b0929] or phoE [b0241] or ompC [b2215] or ompN [b1377]. Rhea 27320, 28622; MetaNetX MNXR105147.
- Urea [extracellular space] <=> Urea [periplasm]. Urea transport via diffusion (extracellular to periplasm), encoded by phoE [b0241] or ompN [b1377] or ompC [b2215] or ompF [b0929]. Rhea 32802, 32799; MetaNetX MNXR105156.
- Tungstate [extracellular space] <=> Tungstate [periplasm]. Tungstate transport via diffusion (extracellular to periplasm), encoded by ompF [b0929] or phoE [b0241] or ompN [b1377] or ompC [b2215]. Rhea 32842, 32841; MetaNetX MNXR104979.
- Tyramine [extracellular space] <=> Tyramine [periplasm]. Tyramine transport via diffusion (extracellular to periplasm), encoded by ompN [b1377] or ompC [b2215] or phoE [b0241] or ompF [b0929]. MetaNetX MNXR104985.
- Phosphotyrosine [extracellular space] <=> Phosphotyrosine [periplasm]. Phopho-L-tyrosine transport via diffusion (extracellular to periplasm), encoded by ompC [b2215] or ompN [b1377] or phoE [b0241] or ompF [b0929]. MetaNetX MNXR104999.
- L-Tyrosine [extracellular space] <=> L-Tyrosine [periplasm]. L-tyrosine transport via diffusion (extracellular to periplasm), encoded by ompN [b1377] or ompC [b2215] or phoE [b0241] or ompF [b0929]. MetaNetX MNXR105002.
- UDP-N-acetyl-D-glucosamine [extracellular space] <=> UDP-N-acetyl-D-glucosamine [periplasm]. UDP-N-acetyl-D-glucosamine transport via diffusion (extracellular to periplasm), encoded by ompF [b0929] or ompC [b2215] or ompN [b1377] or phoE [b0241]. MetaNetX MNXR105021.
- L-Valine [extracellular space] <=> L-Valine [periplasm]. L-valine transport via diffusion (extracellular to periplasm), encoded by ompF [b0929] or ompC [b2215] or ompN [b1377] or phoE [b0241]. Rhea 29706, 29703; MetaNetX MNXR105190.
- Xanthine [extracellular space] <=> Xanthine [periplasm]. Xanthine transport via diffusion (extracellular to periplasm), encoded by ompF [b0929] or phoE [b0241] or ompC [b2215] or ompN [b1377]. MetaNetX MNXR105226.
- Xanthosine 5'-phosphate [extracellular space] <=> Xanthosine 5'-phosphate [periplasm]. XMP transport via diffusion (extracellular to periplasm), encoded by ompF [b0929] or ompN [b1377] or ompC [b2215] or phoE [b0241]. MetaNetX MNXR105231.
- Xanthosine [extracellular space] <=> Xanthosine [periplasm]. Xanthosine transport via diffusion (extracellular to periplasm), encoded by ompF [b0929] or ompN [b1377] or ompC [b2215] or phoE [b0241]. MetaNetX MNXR105247.
- L-Xylulose [extracellular space] <=> L-Xylulose [periplasm]. L-xylulose transport via diffusion (extracellular to periplasm), encoded by phoE [b0241] or ompN [b1377] or ompC [b2215] or ompF [b0929]. MetaNetX MNXR138931.
- D-Xylose [extracellular space] <=> D-Xylose [periplasm]. D-xylose transport via diffusion (extracellular to periplasm), encoded by ompF [b0929] or phoE [b0241] or ompC [b2215] or ompN [b1377]. MetaNetX MNXR105270.
- Zinc [extracellular space] <=> Zinc [periplasm]. Zinc (Zn+2) transport via diffusion (extracellular to periplasm), encoded by phoE [b0241] or ompN [b1377] or ompC [b2215] or ompF [b0929]. Rhea 29353, 29351; MetaNetX MNXR105280.
- UDP-N-acetyl-D-galactosamine [extracellular space] <=> UDP-N-acetyl-D-galactosamine [periplasm]. UDP-N-acetyl-D-galactosamine transport via diffusion (extracellular to periplasm), encoded by ompC [b2215] or ompN [b1377] or phoE [b0241] or ompF [b0929]. MetaNetX MNXR105046.
- UDPgalactose [extracellular space] <=> UDPgalactose [periplasm]. UDPgalactose transport via diffusion (extracellular to periplasm), encoded by ompC [b2215] or ompN [b1377] or phoE [b0241] or ompF [b0929]. MetaNetX MNXR105061.
- UDP-D-glucuronate [extracellular space] <=> UDP-D-glucuronate [periplasm]. UDP-D-glucuronate transport via diffusion (extracellular to periplasm), encoded by ompN [b1377] or ompC [b2215] or phoE [b0241] or ompF [b0929]. MetaNetX MNXR105066.
- UDPglucose [extracellular space] <=> UDPglucose [periplasm]. UDPglucose transport via diffusion (extracellular to periplasm), encoded by ompN [b1377] or phoE [b0241] or ompF [b0929] or ompC [b2215]. MetaNetX MNXR143086.
- UMP [extracellular space] <=> UMP [periplasm]. UMP transport via diffusion (extracellular to periplasm), encoded by ompC [b2215] or phoE [b0241] or ompF [b0929] or ompN [b1377]. Rhea 27927, 27929; MetaNetX MNXR105127.

Subsystem: Transport, Outer Membrane Porin